MNXR165763: reaction in the MetaNetX namespace

Reaction: 2 Fe(II)-[cytochrome c] (MNXM1090057) + L-dehydroascorbate (MNXM1108063) = 2 Fe(III)-[cytochrome c] (MNXM1090881) + L-ascorbate (MNXM727871)
Not balanced or not checked.

The same reaction in each source database:
- Rhea 15849: L-ascorbate + 2 Fe(III)-[cytochrome c] = L-dehydroascorbate + 2 Fe(II)-[cytochrome c] + 2 H(+)
